Data on one enzyme class from the literature (BRENDA)

Schmidt, A.; Erdle, I.; Gamon, B. Isolation and characterization of thiosulfate reductases from the green alga Chlorella fusca (1984), Planta, 162, 243-249.
Organisms: [Chlorella] fusca, [Chlorella] fusca 211-8b
Natural substrates and products: thiosulfate + 2 dithioerythritol -> sulfite + dithioerythritol disulfide + sulfide [[Chlorella] fusca, [Chlorella] fusca 211-8b]
Substrates and products: cyanate + dithioerythritol -> ? (activity only in presence of thiols) [[Chlorella] fusca, [Chlorella] fusca 211-8b]; KCN + dithioerythritol -> ? [[Chlorella] fusca, [Chlorella] fusca 211-8b]; little activity with: glutathione, L-cysteine, beta-mercaptoethanol [[Chlorella] fusca, [Chlorella] fusca 211-8b]
Cofactors: thioredoxin (stimulates thiosulfate reductase IIIa and IIIb) [[Chlorella] fusca]
Inhibitors (-): thiosulfate (above 0.5 mM) [[Chlorella] fusca]
KM: 0.156 mM for thiosulfate (pH 9, 37°C, with dithioerythritol as second substrate, isoenzyme TSR II) [[Chlorella] fusca]; 0.164 mM for thiosulfate (pH 9, 37°C, with dithioerythritol as second substrate, isoenzyme TSR I) [[Chlorella] fusca]; 1.54 mM for dithioerythritol (pH 9, 37°C, with thiosulfate as second substrate, isoenzyme TSR II) [[Chlorella] fusca]; 3.1 mM for dithioerythritol (pH 9, 37°C, with thiosulfate as second substrate, isoenzyme TSR I) [[Chlorella] fusca]; 20 mM for KCN (pH 9, 37°C, with dithioerythritol as second substrate) [[Chlorella] fusca]
Molecular weight: 24000 Da (isoenzyme IIIb, gel filtration) [[Chlorella] fusca]; 26500 Da (isoenzyme II, gel filtration) [[Chlorella] fusca]; 28000 Da (isoenzyme I, gel filtration) [[Chlorella] fusca]; 55000 Da (isoenzyme IIIa, gel filtration) [[Chlorella] fusca]
pH optimum: 8.5 (isoenzyme TSR IIIa) [[Chlorella] fusca]; 9 (isoenzyme TSRI and TSR II) [[Chlorella] fusca]; 9.5 (isoenzyme TSR IIIb) [[Chlorella] fusca]
Temperature optimum: 37 °C (assay at) [[Chlorella] fusca]
Purification: isoenzymes: TSR I, TSR II, TSR IIIa, TSR IIIb [[Chlorella] fusca]

Akagi, J.M.; Drake, H.L.; Kim, J.H.; Gevertz, D. Thiosulfate and trithionate reductases (1994), Methods Enzymol., 243, 260-270.
Organisms: Desulfotomaculum nigrificans, Desulfovibrio vulgaris
Substrates and products: thiosulfate + methylviologen -> sulfide + ? [Desulfovibrio vulgaris, Desulfotomaculum nigrificans]
Cofactors: FAD (enzyme contains FAD as prosthetic group) [Desulfotomaculum nigrificans]
Inhibitors (-): 2,2'-bipyridine [Desulfovibrio vulgaris]; o-phenanthroline [Desulfovibrio vulgaris]; Sulfhydryl agents [Desulfovibrio vulgaris]; sulfite [Desulfotomaculum nigrificans]; trithionate [Desulfovibrio vulgaris]
Molecular weight: 16300 Da (sedimentation equilibrium experiments) [Desulfovibrio vulgaris]
pH optimum: 8-9 [Desulfovibrio vulgaris]
Stability: enzyme is more stable in phosphate buffer than in Tris, borate or triethanolamine buffer [Desulfovibrio vulgaris, Desulfotomaculum nigrificans]
Oxidation stability: sensitive to oxygen [Desulfovibrio vulgaris]

Bagchi, D.; Verma, D. Partial purification and regulation of sulfur metabolizing enzymes in a cyanobacterium Phormidium uncinatum (1997), Indian J. Exp. Biol., 35, 876-880.
Organisms: Phormidium uncinatum, Phormidium uncinatum CU 1462/7
Natural substrates and products: thiosulfate + 2 dithioerythritol -> sulfite + dithioerythritol disulfide + sulfide [Phormidium uncinatum, Phormidium uncinatum CU 1462/7]
KM: 0.1 mM for thiosulfate (with dithioerythritol as second substrate) [Phormidium uncinatum]
Specific activity: 789 µmol/min/mg [Phormidium uncinatum]
Purification: partial [Phormidium uncinatum]

Bang, S.W.; Clark, D.S.; Keasling, J.D. Cadmium, lead, and zinc removal by expression of the thiosulfate reductase gene from Salmonella typhimurium in Escherichia coli (2000), Biotechnol. Lett., 22, 1331-1335.
Organisms: Salmonella enterica subsp. enterica serovar Typhimurium
Natural substrates and products: thiosulfate + 2 dithioerythritol -> sulfite + dithioerythritol disulfide + sulfide
Substrates and products: enzyme also precipitates metals such as zinc, lead and cadmium as metal sulfide complexes

Sugio, T.; Kishimoto, K.; Oda, K. Thiosulfate reductase from a moderately thermophilic iron-oxidizing bacterium, strain TI-1: purification and characterization (1997), Biosci. Biotechnol. Biochem., 61, 470-474.
Organisms: thermophilic iron-oxidizing bacterium strain TI-1
Substrates and products: thiosulfate + NAD(P)H -> H2S + NAD(P)+ + sulfite; thiosulfate + NADH -> H2S + NAD+ + sulfite
Activators (+): EDTA; o-phenanthroline; Sodium cyanide (2.5fold increase at 1 mM)
Inhibitors (-): 4-chloromercuribenzene sufonic acid (strong inhibition at 0.1 mM); Co2+ (slight inhibition at 1 mM); Ni2+ (slight inhibition at 1 mM); Zn2+ (slight inhibition at 1 mM)
KM: 0.125 mM for NADH (pH 6, 45°C); 0.29 mM for thiosulfate (pH 6, 45°C); 5 mM for NADPH (pH 6, 45°C)
Localisation: cytosol
Subunits: tetramer (homotetramer, 4 * 58000, SDS-PAGE)
Molecular weight: 58000 Da (homotetramer, 4 * 58000, SDS-PAGE); 243000 Da (gel filtration)
pH optimum: 6
Temperature optimum: 60 °C
Thermal stability: 100 °C (no enzyme activity after 15 min)

Stoffels, L.; Krehenbrink, M.; Berks, B.C.; Unden, G. Thiosulfate reduction in Salmonella enterica is driven by the proton motive force (2012), J. Bacteriol., 194, 475-485.
Organisms: Salmonella enterica
Substrates and products: ubiquinone is not an electron donor to thiosulfate reductase; thiosulfate + dithiothreitol -> sulfite + oxidized dithiothreitol + sulfide; thiosulfate + menaquinol -> sulfite + oxidized menaquinol + sulfide
Inhibitors (-): 3,3',4',5-tetrachlorosalicylanilide (sulfide production is nearly completely inhibited (less than 5% residual activity) when low concentrations of 3,3',4',5-tetrachlorosalicylanilide is added); carbonyl cyanide-3-chlorophenylhydrazone (sulfide production is nearly completely inhibited (less than 5% residual activity) when low concentrations of the protonophore carbonyl cyanide-3-chlorophenylhydrazone is added); carbonyl cyanide-4-trifluoromethoxyphenylhydrazone (sulfide production is nearly completely inhibited (less than 5% residual activity) when low concentrations of carbonyl cyanide-4-trifluoromethoxyphenylhydrazone is added)
Localisation: membrane
Cloning: expressed in Escherichia coli DH5alpha cells

Wang, Z.; Wang, G.; Xiang, Q.; Zhang, Y.; Wang, H. Identification and characterization of a multi-domain sulfurtransferase in Phanerochaete chrysosporium (2014), Biotechnol. Lett., 36, 993-999 .
Organisms: Phanerodontia chrysosporium
Substrates and products: enzyme additionally hydrolyzes ATP; thiosulfate + 2 dithiothreitol -> sulfite + dithiothreitol disulfide + sulfide
KM: 1 mM for dithiothreitol (pH 8.0, 30°C)
kcat: 5 s-1 for dithiothreitol (pH 8.0, 30°C)
Variants: C137A (complete loss of both sulfurtransferase and ATPase activity)
Subunits: x * 20680, calculated, x * 28000, SDS-PAGE
pH optimum: 8
Temperature optimum: 30 °C
pI: 9.2 (calculated)
pH stability: 7.5 (50 min, 68% residual activity); 8.5 (50 min, 56% residual activity)
Thermal stability: 30 °C (50 min, 68% residual activity); 40 °C (50 min, 51% residual activity)
Cloning: expression in Escherichia coli

Enzyme: EC 2.8.1.5: thiosulfate-dithiol sulfurtransferase.
KEGG pathways: Microbial metabolism in diverse environments; Sulfur metabolism
Stoffels 2012, Names used: thiosulfate reductase
Wang 2014, Protein: SFT (I3RJK8)
Wang 2014, Names used: Sft